Organism: Rattus norvegicus
Source: CORUM
Purification: anti tag coimmunoprecipitation
Reference: PMID 15911355

Subunits (2):
- Dpp10 (dipeptidyl peptidase like 10): Inactive dipeptidyl peptidase 10
- Kcnd1 (potassium voltage-gated channel subfamily D member 1): Potassium voltage-gated channel subfamily D member 1

Complex: Kv4.1-Dpp10 channel complex
DPPY(DPP10) also form homomers by themselves and heteromers with DPPX(DPP6) in the absence of Kv4 channels.
Functions: protein targeting; protein transport; cation transport; ion channel activity; action potential; neuronal action potential propagation; neuronal action potential; plasma membrane
